Data on one enzyme class from the literature (BRENDA) (part 1 of 7)

Natural substrates and products:
- H3K9 demethylation by DELTAN-JMJD2A, e.g. on the Myog promoter, allows the removal of repressive chromatin marks, genome-wide analysis of JMJD2A targets, transcriptional profiling studies, overview; Homo sapiens [Verrier 2011b]
- JmjD2A is specific for H3K9me3 and H3K36me3 substrates in fibroblasts, and does not affect H3K27me3 methylation marks; Gallus gallus [Strobl-Mazzulla 2010a]
- JmjD2A is specific for H3K9me3 and H3K36me3 substrates. JmjD2A directly binds to regulatory regions of neural crest specifier genes in vivo; Gallus gallus [Strobl-Mazzulla 2010b]
- KDM4D and -E only act on H3K9, with no evidence for demethylation of H3K36, while KDM4A/B/C act on both H3K9 and, less efficiently, on H3K36-methylated substrates. No activity by all isozymes with H3K4me3, H3K9me1, and H3K27me3; Homo sapiens [Hillringhaus 2011a]
- LSD1 is a nuclear amine oxidase that utilizes oxygen as an electron acceptor to reduce methylated lysine to form lysine. It demethylates H3K4m1 and H3K4m2, as well as H3K9m1 and H3K9m2 as a removal of the active nethylation mark; Mus musculus, Homo sapiens [Brasacchio 2009]
- LSD1 is also involved in androgen receptor-dependent demethylation of H3K9me1/2, a methylation site enriched in silent chromatin. The complexes in which LSD1 resides tightly coordinate its gene regulatory functions and also influence its specificity for histone and non-histone substrates; Homo sapiens [Marmorstein 2009a]
- isoform KDM4D does not use [histone H3]-N6,N6,N6-trimethyl-L-lysine36 as substrate. All KDM4 proteins show no activity with [histone H3]-N6,N6-dimethyl-L-lysine36; Mus musculus [Young 2013]
- low level of JMJD2b in nucleoli is not associated with the high level of H3K9 methylation in this nuclear region; Mus musculus [Bartova 2011]
- the enzyme acts on H3K9me3/me2, but not on H3K36 substrates; Homo sapiens [Hillringhaus 2011b]
- the enzyme also demethylates lysine 26 at histone H1.4; Homo sapiens [Kim 2012]
- [histone H3]-N6,N6,N6-trimethyl-L-lysine 26 + 2-oxoglutarate + O2 -> [histone H3]-N6,N6-dimethyl-L-lysine 26 + succinate + formaldehyde + CO2; Homo sapiens [Kupershmit 2014]
- [histone H3]-N6,N6,N6-trimethyl-L-lysine 9 + 2-oxoglutarate + O2 -> [histone H3]-N6,N6-dimethyl-L-lysine 9 + succinate + formaldehyde + CO2; Homo sapiens, Mus musculus, Mus musculus C57BL/6, Aspergillus nidulans, Aspergillus nidulans ATCC 38163, Aspergillus nidulans CBS 112.46, Aspergillus nidulans FGSC A4, Aspergillus nidulans M139, Aspergillus nidulans NRRL 194, Gallus gallus, Drosophila melanogaster [Hancock 2017, Morera 2016, Pedersen 2016, Gacek-Matthews 2015, Yuan 2016, Zoabi 2014, Kupershmit 2014, An 2017, Ponnaluri 2009b, Li 2011, Marmorstein 2009b, Iwamori 2011, Li 2009, Black 2013, Strobl-Mazzulla 2010b, Lorbeck 2009, Loh 2007, Hillringhaus 2011b, Couture 2007, Ng 2007b, Das 2013, Lloret-Llinares 2008, Verrier 2011b, Chen 2007]
- [histone H3]-N6,N6,N6-trimethyl-L-lysine36 + 2 2-oxoglutarate + 2 O2 -> [histone H3]-N6-methyl-L-lysine36 + 2 succinate + 2 formaldehyde + 2 CO2 (overall reaction); Homo sapiens, Drosophila melanogaster [Tan 2011, Tsurumi 2013]
- [histone H3]-N6,N6,N6-trimethyl-L-lysine36 + 2-oxoglutarate + O2 -> [histone H3]-N6,N6-dimethyl-L-lysine36 + succinate + formaldehyde + CO2; Homo sapiens, Mus musculus, Drosophila melanogaster [Tan 2011, Young 2013, Tsurumi 2013]
- [histone H3]-N6,N6,N6-trimethyl-L-lysine36 + 2-oxoglutarate + O2 -> [histone H3]-N6,N6-dimethyl-L-lysine36 + succinate + formaldehyde + CO2 (35% demethylation activity); Homo sapiens [Klose 2006]
- [histone H3]-N6,N6,N6-trimethyl-L-lysine9 + 2 2-oxoglutarate + 2 O2 -> [histone H3]-L-lysine9 + 2 succinate + 2 formaldehyde + 2 CO2; Oryza sativa [Sun 2008]
- [histone H3]-N6,N6,N6-trimethyl-L-lysine9 + 2 2-oxoglutarate + 2 O2 -> [histone H3]-N6-methyl-L-lysine9 + 2 succinate + 2 formaldehyde + 2 CO2 (overall reaction); Homo sapiens, Mus musculus, Drosophila melanogaster [Zoabi 2014, Tan 2011, Holowatyj 2013, Sudo 2016, Jiang 2019, Tsurumi 2013, Kim 2018]
- [histone H3]-N6,N6,N6-trimethyl-L-lysine9 + 2-oxoglutarate + O2 -> [histone H3]-N6,N6-dimethyl-L-lysine9 + succinate + formaldehyde + CO2; Homo sapiens, Mus musculus, Drosophila melanogaster [Zoabi 2014, Tan 2011, Holowatyj 2013, Sudo 2016, Jiang 2019, Kim 2012, Tsurumi 2013, Kim 2018]
- [histone H3]-N6,N6,N6-trimethyl-L-lysine9 + 2-oxoglutarate + O2 -> [histone H3]-N6,N6-dimethyl-L-lysine9 + succinate + formaldehyde + CO2 (80% demethylation activity); Homo sapiens [Klose 2006]
- [histone H3]-N6,N6,N6-trimethyl-L-lysine9 + 2-oxoglutarate + O2 -> [histone H3]-N6,N6-dimethyl-L-lysine9 + succinate + formaldehyde + CO2 (preferred target for all KDM4 proteins, in general exhibiting 4fold preference for [histone H3]-N6,N6,N6-trimethyl-L-lysine9 over [histone H3]-N6,N6,N6-trimethyl-L-lysine36. The preference for [histone H3]-N6,N6,N6-trimethyl-L-lysine9 over [histone H3]-N6,N6-dimethyl-L-lysine9 is more modest form KDM4A (less than 3fold), KDM4B (less than 1.5fold), and KDM4D (less than 2.5fold), while the preference for KDM4C is nearly equivalent); Mus musculus [Young 2013]
- [histone H3]-N6,N6,N6-trimethyl-L-lysine9 + 3 2-oxoglutarate + 3 O2 -> [histone H3]-L-lysine9 + 3 succinate + 3 formaldehyde + 3 CO2 (overall reaction); Homo sapiens [Kim 2012]
- [histone H3]-N6,N6-dimethyl-L-lysine 9 + 2-oxoglutarate + O2 -> [histone H3]-N6-methyl-L-lysine 9 + succinate + formaldehyde + CO2; Homo sapiens, Mus musculus, Mus musculus C57BL/6, Aspergillus nidulans, Aspergillus nidulans ATCC 38163, Aspergillus nidulans CBS 112.46, Aspergillus nidulans FGSC A4, Aspergillus nidulans M139, Aspergillus nidulans NRRL 194, Drosophila melanogaster [Hancock 2017, Morera 2016, Pedersen 2016, Gacek-Matthews 2015, Yuan 2016, Zoabi 2014, Kupershmit 2014, An 2017, Ponnaluri 2009b, Li 2011, Marmorstein 2009b, Gupta 2012, Iwamori 2011, Li 2009, Black 2013, Lorbeck 2009, Loh 2007, Hillringhaus 2011b, Couture 2007, Ng 2007b, Das 2013, Lloret-Llinares 2008, Verrier 2011b, Chen 2007]
- [histone H3]-N6,N6-dimethyl-L-lysine36 + 2-oxoglutarate + O2 -> [histone H3]-N6-methyl-L-lysine36 + succinate + formaldehyde + CO2; Homo sapiens, Mus musculus, Drosophila melanogaster [Tan 2011, Sudo 2016, Tsurumi 2013]
- [histone H3]-N6,N6-dimethyl-L-lysine36 + 2-oxoglutarate + O2 -> [histone H3]-N6-methyl-L-lysine36 + succinate + formaldehyde + CO2 (25% demethylation activity); Homo sapiens [Klose 2006]
- [histone H3]-N6,N6-dimethyl-L-lysine4 + 2 2-oxoglutarate + 2 O2 -> [histone H3]-L-lysine4 + 2 succinate + 2 formaldehyde + 2 CO2; Mus musculus, Homo sapiens [Brasacchio 2009]
- [histone H3]-N6,N6-dimethyl-L-lysine4 + 2 2-oxoglutarate + 2 O2 -> [histone H3]-L-lysine4 + 2 succinate + 2 formaldehyde + 2 CO2 (LSD1 represses gene expression through the demethylation of H3K4me1/2, a methylation site frequently associated with transcriptionally poised or active genes, but LSD1 is also linked to gene activation. LSD1 associates with the androgen receptor to enhance the expression of adrogen receptor target genes); Homo sapiens [Marmorstein 2009a]
- [histone H3]-N6,N6-dimethyl-L-lysine9 + 2 2-oxoglutarate + 2 O2 -> [histone H3]-L-lysine9 + 2 succinate + 2 formaldehyde + 2 CO2; Homo sapiens, Mus musculus, Oryza sativa [Ponnaluri 2009a, Brasacchio 2009, Sun 2008]
- [histone H3]-N6,N6-dimethyl-L-lysine9 + 2-oxoglutarate + O2 -> [histone H3]-N6-methyl-L-lysine9 + succinate + formaldehyde + CO2; Homo sapiens, Mus musculus, Drosophila melanogaster [Zoabi 2014, Tan 2011, Young 2013, Holowatyj 2013, Sudo 2016, Jiang 2019, Kim 2012, Tsurumi 2013, Kim 2018]
- [histone H3]-N6,N6-dimethyl-L-lysine9 + 2-oxoglutarate + O2 -> [histone H3]-N6-methyl-L-lysine9 + succinate + formaldehyde + CO2 (30% demethylation activity); Homo sapiens [Klose 2006]
- [histone H3]-N6-methyl-L-lysine4 + 2-oxoglutarate + O2 -> [histone H3]-L-lysine4 + succinate + formaldehyde + CO2; Homo sapiens [Marmorstein 2009a]
- [histone H3]-N6-methyl-L-lysine9 + 2-oxoglutarate + O2 -> [histone H3]-L-lysine9 + succinate + formaldehyde + CO2; Homo sapiens [Kim 2012]
- [polycomb 2 protein]-N6,N6-dimethyl-L-lysine191 + 2-oxoglutarate + O2 -> [polycomb 2 protein]-N6-methyl-L-lysine191 + succinate + formaldehyde + CO2; Homo sapiens [Holowatyj 2013]
- [protein p53]-N6,N6-dimethyl-L-lysine370 + 2-oxoglutarate + O2 -> [protein p53]-L-lysine370 + succinate + formaldehyde + CO2 (LSD1 demethylates mono- and dimethylated Lys370 in the regulatory domain of the tumor suppressor p53, precluding the binding of the transcriptional coactivator 53BP1); Homo sapiens [Marmorstein 2009a]
- [protein p53]-N6-methyl-L-lysine370 + 2-oxoglutarate + O2 -> [protein p53]-L-lysine370 + succinate + formaldehyde + CO2 (LSD1 demethylates mono- and dimethylated Lys370 in the regulatory domain of the tumor suppressor p53, precluding the binding of the transcriptional coactivator 53BP1); Homo sapiens [Marmorstein 2009a]
- a [histone H3]-N6,N6,N6-trimethyl-L-lysine9 + 2 2-oxoglutarate + 2 O2 -> a [histone H3]-N6-methyl-L-lysine9 + 2 succinate + 2 formaldehyde + 2 CO2 (overall reaction); Homo sapiens [Jeong 2011]
- a [histone H3]-N6,N6,N6-trimethyl-L-lysine9 + 2-oxoglutarate + O2 -> a [histone H3]-N6,N6-dimethyl-L-lysine9 + succinate + formaldehyde + CO2; Homo sapiens [Jeong 2011]
- a [histone H3]-N6,N6-dimethyl-L-lysine9 + 2-oxoglutarate + O2 -> a [histone H3]-N6-methyl-L-lysine9 + succinate + formaldehyde + CO2; Homo sapiens [Jeong 2011]
- histone H3 N6,N6,N6-trimethyl-L-lysine9 + 2-oxoglutarate + O2 -> histone H3 N6,N6-dimethyl-L-lysine9 + succinate + formaldehyde + CO2; Gallus gallus, Homo sapiens, Mus musculus, Mus musculus C57BL/6 [Strobl-Mazzulla 2010a, Hillringhaus 2011a, Hancock 2017, Liu 2015, Bavetsias 2016, Jang 2017]
- histone H3 N6,N6-dimethyl-L-lysine9 + 2-oxoglutarate + O2 -> histone H3 N6-methyl-L-lysine9 + succinate + formaldehyde + CO2; Homo sapiens, Mus musculus, Mus musculus C57BL/6 [Toyokawa 2011, Hillringhaus 2011a, Ipenberg 2013, Verrier 2011a, Shi 2011, Liu 2015, Jang 2017]
- histone H3 N6-methyl-L-lysine9 + 2-oxoglutarate + O2 -> histone H3 L-lysine9 + succinate + formaldehyde + CO2; Mus musculus, Mus musculus C57BL/6 [Liu 2015]

Substrates and products:
- JMJD2A also catalyzes the reaction of the [histone H3]-lysine-9 demethylase. JMJD2A exclusively catalyzes the demethylation of H3K9me3 and H3K36me3, converting H3K9/36me3 to H3K9/36me2 but it cannot convert H3K9/36me1 or unmethylated H3K9/K36, overview; Homo sapiens [Li 2009]
- JMJD2A is a JmjC histone demethylase (HDM) that catalyzes the demethylation of di- and trimethylated Lys9 and Lys36 in histone H3 (H3K9me2/3 and H3K36me2/3). Trimethylated Lys9 is the best substrate. JMJD2A preferentially demethylates trimethylated substrates. Histone substrates are recognized through a network of backbone hydrogen bonds and hydrophobic interactions that deposit the trimethyllysine into the active site. The trimethylated epsilon-ammonium cation is coordinated within a methylammonium-binding pocket through carbon-oxygen hydrogen bonds that position one of the zeta-methyl groups adjacent to the Fe(II) center for hydroxylation and demethylation. Analysis of the H3K9me3 or H3K36me3 peptide binding structure to the enzyme, overview; Homo sapiens [Couture 2007]
- JmjD2A is specific for H3K9me3 and H3K36me3 substrates; Gallus gallus [Strobl-Mazzulla 2010b]
- KDM4D can demethylate H3K9me2 and H3K9me3 into H3K9me1 without significant effects on most of the other histone H3 methylation patterns; Mus musculus [Iwamori 2011]
- SCFFBXO22 regulates enzyme abundance and ubiquitylation in cells and promotes enzyme ubiquitylation in vitro; Homo sapiens [Tan 2011]
- aspects of mechanism and specificity of LSD1, overview. To catalyze efficient demethylation, the enzyme requires H3 peptides at least 16 residues in length, consistent with the well-defined electron density corresponding to the first 16 residues of the H3K4M inhibitor. LSD1 exhibits a strong preference toward H3K4me2 substrates lacking other covalent modifications, including R2me, R8me, S10ph, K9ac, and K14ac. The side chains of K9 and K14 are solvent-exposed and do not participate in direct contacts with LSD1; Homo sapiens [Marmorstein 2009a]
- bifunctional H3K9/36me3 lysine demethylase KDM4A/JMJD2A acting on Lys 9 and Lys36 of histone 3; Homo sapiens [Black 2013]
- bifunctional KDM4A catalyzes demethylation of tri- and di-methylated forms of both histone H3 lysine 9 (H3K9me3/me2) and lysine 36 (H3K36me3/me2). Enzyme KDM4A preferentially catalyzes demethylation at Lys9 rather than Lys36 under identical conditions. Demethylation of H3K9me3 to H3K9me0 is observed on prolonged incubation of 15-residue H3K9me3 peptides; Homo sapiens [Hillringhaus 2011b]
- bifunctional KDM4A catalyzes demethylation of tri- and di-methylated forms of both histone H3 lysine 9 (H3K9me3/me2) and lysine 36 (H3K36me3/me2). Enzyme KDM4B preferentially catalyzes demethylation at Lys9 rather than Lys36 under identical conditions. Demethylation of H3K9me3 to H3K9me0 is observed on prolonged incubation of 15-residue H3K9me3 peptides; Homo sapiens [Hillringhaus 2011b]
- bifunctional KDM4A catalyzes demethylation of tri- and di-methylated forms of both histone H3 lysine 9 (H3K9me3/me2) and lysine 36 (H3K36me3/me2). Enzyme KDM4C preferentially catalyzes demethylation at Lys9 rather than Lys36 under identical conditions. Demethylation of H3K9me3 to H3K9me0 is observed on prolonged incubation of 15-residue H3K9me3 peptides; Homo sapiens [Hillringhaus 2011b]
- bifunctional enzyme active on H3K9me3/me2 and on H3K36me3/me2 (EC 1.14.11.69); Homo sapiens [Chen 2007]
- dJMJD2(1)/CG15835 is capable of demethylating H3K9me3 and H3K36me3; Drosophila melanogaster [Lloret-Llinares 2008]
- dJMJD2(2)/CG33182 is capable of demethylating H3K9me3 and H3K36me3; Drosophila melanogaster [Lloret-Llinares 2008]
- human JMJD2A exhibits dual specificity for the trimethylated and, to a lesser extent, the dimethylated forms of H3K9 and H3K36, while other JMJD2 paralogues, such as JMJD2B and JMJD2D, are specific for H3K9me3/me2, with an approximately fivefold preference in specificity for the H3K9me3 substrate due to a higher KM value for the H3K36me3 peptide, suggesting that JMJD2A preferentially recognizes the H3K9me3 site; Homo sapiens [Marmorstein 2009b]
- human enzyme JMJD2A (jumonji domain containing 2A) is selective towards tri- and dimethylated histone H3 lysyl residues 9 and 36 (H3K9me3/me2 and H3K36me3/me2), it discriminates between methylation states and achieves sequence selectivity for H3K9. Structures reveal a lysyl-binding pocket in which substrates are bound in distinct bent conformations involving the Zn2+-binding site; Homo sapiens [Ng 2007b]
- mouse Jmjd2b is a histone demethylase that specifically demethylates H3K9; Mus musculus [Gupta 2012]
- no activity with [histone H3]-N6,N6,N6-trimethyl-L-lysine36; Homo sapiens [Kim 2012]
- substrate specificity of recombinant isozymes, overview; Homo sapiens [Ponnaluri 2009a]
- the bifunctional enzyme is active on H3K9me3/me2 and H3K36me3/me2 (EC 1.14.11.69) substrates; Mus musculus, Mus musculus C57BL/6, Aspergillus nidulans, Aspergillus nidulans ATCC 38163, Aspergillus nidulans CBS 112.46, Aspergillus nidulans FGSC A4, Aspergillus nidulans M139, Aspergillus nidulans NRRL 194, Homo sapiens [Pedersen 2016, Gacek-Matthews 2015, Kupershmit 2014, An 2017, Loh 2007, Verrier 2011b]
- the bifunctional enzyme is active on H3K9me3/me2 and H3K36me3/me2 (EC 1.14.11.69) substrates, and also on non-histone substrates, substrate specificities of isozymes JMJD2A-C, overview; Homo sapiens [Ponnaluri 2009b]
- the bifunctional enzyme is active on H3K9me3/me2 and H3K36me3/me2 (EC 1.14.11.69) substrates. Usage of a formaldehyde dehydrogenase (FDH) enzyme-coupled demethylase activity assay; Homo sapiens [Morera 2016]
- the bifunctional enzyme is active on H3K9me3/me2 and H3K36me3/me2 substrates. The cellular activity of recombinant KDM4A against its primary substrate, H3K9me3, displays a graded response to depleting oxygen concentrations in line with the data obtained using isolated protein; Homo sapiens [Hancock 2017]
- the bifunctional enzyme specifically demethylates Lys9 (H3K9me3/me2) and Lys36 (H3K36me3/me2, EC 1.14.11.69) residues of histone H3; Homo sapiens [Yuan 2016]
- the bifunctional enzyme specifically demethylates Lys9 and Lys36 (1.14.11.69) residues of histone H3; Drosophila melanogaster [Lorbeck 2009]
- the bifunctional enzyme specifically demethylates Lys9 and Lys36 (EC 1.14.11.69) residues of histone H3; Homo sapiens [Li 2011]
- the enzyme KDM4A also seems to be active with histone H3 N6,N6,N6-trimethyl-L-lysine27 and histone H3 N6,N6,N6-trimethyl-L-lysine36 (EC 1.14.11.27), overview; Homo sapiens [Hancock 2017]
- the enzyme acts on tri- and di-methylated forms of H3K9, but not on H3K36 substrates. Demethylation of H3K9me3 to H3K9me0 is observed on prolonged incubation of 15-residue H3K9me3 peptides; Homo sapiens [Hillringhaus 2011b]
- the enzyme binds RNA independently of its demethylase activity. RNA interactions with the enzyme's N-terminal region are critical for its association with chromatin and subsequently for demethylating [histone H3]-N6,N6,N6-trimethyl-L-lysine9 cells; Homo sapiens [Zoabi 2014]
- the enzyme from rice is specific for Lys9 of histone H3; Oryza sativa [Sun 2008]
- the enzyme is also active on histone H3 N6,N6,N6-trimethyl-L-lysine36, cf. EC 1.14.11.27; Homo sapiens [Bavetsias 2016]

Enzyme: EC 1.14.11.66: [histone H3]-trimethyl-L-lysine9 demethylase.
Synonyms: 5qNCA, AN1060, BHC110, CG15835, CG33182, Dmel\Kdm4A, GASC1, H3K9 demethylase, H3K9 trimethyl demethylase, H3K9-specific demethylase, H3K9/36me3 lysine demethylase, H3K9me2/3 demethylase, H3K9Me3 demethylase, H3K9me3 histone demethylase, H3K9me3-specific demethylase, histone demethylase, histone demethylase JmjD2A, histone demethylase JMJD2A/KDM4A, histone demethylase JMJD2B, histone H3 demethylase, histone H3 Lys 9 demethylase, histone H3K9 demethylase, histone H3K9/H3K36 trimethyldemethylase, histone lysine demethylase, histone-3 lysine-9 di-/tri-methyl demethylase, JDHM3A, JHDM2A, JHDM2B, JHDM3A, JmjC histone lysine demethylase, JmjC-domain-containing histone demethylase 3A, JMJD1A, JMJD1B, JMJD2, JMJD2(1), JMJD2(2), JMJD2A, JMJD2A demethylase, JMJD2A/KDM4A, JMJD2B, JMJD2b histone demethylase, JMJD2C, JMJD2D, jumonji C-domaincontaining histone demethylase 3A, jumonji domain containing 2A, Jumonji domaincontaining demethylase, JumonjiC-domain-containing histone demethylase, JumonjiD2A, KDM1, KDM2B, Kdm3a, Kdm3b, KDM4, KDM4A, KDM4A lysine demethylase, KDM4A/JMJD2A, KDM4B, KDM4B/JMJD2B histone demethylase, Kdm4c, KDM4D, KDM4E, KdmA, KIAA0601, LD33386, LSD1, LSD1 demethylase, LSD1 H3 demethylase, lysine-specific demethylase 1, lysine-specific demethylase 4A, lysine-specific demethylase 4B, lysine-specific demethylase 4C, More, testis-enriched histone demethylase, tridemethylase of H3K9, trimethylated histone H3-lysine 9-specific demethylase, trimethyllysine-specific histone demethylase, trimethyllysine-specific JmjC HDM, [histone H3]-lysine-9 demethylase
Protein:
- Homo sapiens, Mus musculus, Gallus gallus, Drosophila melanogaster [Brasacchio 2009, Yang 2010, Strobl-Mazzulla 2010a, Bartova 2011, Ipenberg 2013, Verrier 2011a, Shi 2011, Tan 2011, Klose 2006, Young 2013, Holowatyj 2013, Sudo 2016, Jeong 2011, Jiang 2019, Kim 2012, Tsurumi 2013, Kim 2018]
- isozymes JMJD2A, JMJD2B, and JMJD2C; Homo sapiens [Ponnaluri 2009a]
- JMJ706 (Q336N8) (gene JMJ706); Oryza sativa [Sun 2008]
- KDM1A (O60341); Homo sapiens [Marmorstein 2009a]
- Kdm3a (Q6PCM1); Mus musculus [Tateishi 2009]
- Kdm3b (Q6ZPY7); Mus musculus, Mus musculus C57BL/6 [Liu 2015]
- KDM4A (E1C6D5); Gallus gallus [Strobl-Mazzulla 2010b]
- KDM4A (O75164); Homo sapiens [Hancock 2017, Morera 2016, An 2017, Marmorstein 2009b, Li 2009, Black 2013, Couture 2007, Ng 2007b, Verrier 2011b, Chen 2007, Kim 2019]
- KDM4A (O75164) (cf.EC 1.14.11.69); Homo sapiens [Li 2020]
- KDM4A (O75164) (isoform JMJD2A); Homo sapiens [Ng 2007a]
- KDM4A (O75164), KDM4B (O94953); Homo sapiens [Bavetsias 2016]
- KDM4A (O75164), KDM4B (O94953), KDM4C (Q9H3R0); Homo sapiens [Kupershmit 2014, Ponnaluri 2009b]
- Kdm4a (Q8BW72) (isoform KDM4A); Mus musculus [Qi 2020]
- Kdm4a (Q8BW72) (isoform KDM4A, cf. EC 1.14.11.69); Mus musculus [Cui 2020]
- Kdm4a (Q8BW72), Kdm4c (Q8VCD7), Kdm4b (Q91VY5); Mus musculus, Mus musculus C57BL/6 [Pedersen 2016]
- Kdm4A (Q9V333); Drosophila melanogaster [Lorbeck 2009]
- Kdm4A (Q9V333), Kdm4B (Q9V6L0); Drosophila melanogaster [Lloret-Llinares 2008]
- KDM4B (O94953); Homo sapiens [Toyokawa 2011, Jang 2017, Li 2011]
- KDM4B (O94953) (ioform KDM4B); Homo sapiens [Xiang 2019]
- Kdm4b (Q91VY5); Mus musculus [Gupta 2012, Das 2013]
- Kdm4b (Q91VY5) (isoform KDM4B, cf. EC 1.14.11.69); Mus musculus [Agger 2019]
- Kdm4c (Q8VCD7); Mus musculus [Loh 2007]
- KDM4C (Q9H3R0); Homo sapiens [Yuan 2016]
- Kdm4d (Q3U2K5); Mus musculus [Iwamori 2011]
- Kdm4d (Q3U2K5) (isoform KDM4D); Mus musculus [Choi 2020]
- KDM4D (Q6B0I6); Homo sapiens [Zoabi 2014, Hu 2018]
- KDM4E (B2RXH2), KDM4A (O75164), KDM4B (O94953), KDM4D (Q6B0I6), KDM4C (Q9H3R0); Homo sapiens [Hillringhaus 2011b]
- KDM4E (B2RXH2), KDM4A (O75164), KDM4B (O94953), KDM4D (Q6B0I6), KDM4C (Q9H3R0) (KDM4E (B2RXH2): KDM4E; KDM4A (O75164): KDM4A; KDM4A; KDM4B (O94953): KDM4B; KDM4D (Q6B0I6): KDM4D; KDM4C (Q9H3R0): KDM4C); Homo sapiens [Hillringhaus 2011a]
- Q5BEH0 (i.e. Aspergillus nidulans); Aspergillus nidulans, Aspergillus nidulans ATCC 38163, Aspergillus nidulans CBS 112.46, Aspergillus nidulans FGSC A4, Aspergillus nidulans M139, Aspergillus nidulans NRRL 194 [Gacek-Matthews 2015]

References:
[Ng 2007a] Ng, S.S.; Kavanagh, K.L.; McDonough, M.A.; Butler, D.; Pilka, E.S.; Lienard, B.M.; Bray, J.E.; Savitsky, P.; Gileadi, O.; von Delft, F.; Rose, N.R.; Offer, J.; Scheinost, J.C.; Borowski, T.; Sundstrom, M.; Schofield, C.J.; Oppermann, U. Crystal structures of histone demethylase JMJD2A reveal basis for substrate specificity (2007), Nature, 448, 87-91.
[Ponnaluri 2009a] Ponnaluri, V.; Vavilala, D.; Putty, S.; Gutheil, W.; Mukherji, M. Identification of non-histone substrates for JMJD2A-C histone demethylases (2009), Biochem. Biophys. Res. Commun., 390, 280-284.
[Marmorstein 2009a] Marmorstein, R.; Trievel, R.C. Histone modifying enzymes: structures, mechanisms, and specificities (2009), Biochim. Biophys. Acta, 1789, 58-68.
[Brasacchio 2009] Brasacchio, D.; Okabe, J.; Tikellis, C.; Balcerczyk, A.; George, P.; Baker, E.K.; Calkin, A.C.; Brownlee, M.; Cooper, M.E.; El-Osta, A. Hyperglycemia induces a dynamic cooperativity of histone methylase and demethylase enzymes associated with gene-activating epigenetic marks that coexist on the lysine tail (2009), Diabetes, 58, 1229-1236.
[Sun 2008] Sun, Q.; Zhou, D. Rice jmjC domain-containing gene JMJ706 encodes H3K9 demethylase required for floral organ development (2008), Proc. Natl. Acad. Sci. USA, 105, 13679-13684.
[Yang 2010] Yang, J.; Jubb, A.M.; Pike, L.; Buffa, F.M.; Turley, H.; Baban, D.; Leek, R.; Gatter, K.C.; Ragoussis, J.; Harris, A.L. The histone demethylase JMJD2B is regulated by estrogen receptor alpha and hypoxia, and is a key mediator of estrogen induced growth (2010), Cancer Res., 70, 6456-6466.
[Strobl-Mazzulla 2010a] Strobl-Mazzulla, P.H.; Sauka-Spengler, T.; Bronner-Fraser, M. Histone demethylase JmjD2A regulates neural crest specification (2010), Dev. Cell, 19, 460-468.
[Bartova 2011] Bartova, E.; Stixova, L.; Galiova, G.; Harni?arova Horakova, A.; Legartova, S.; Kozubek, S. Mutant genetic background affects the functional rearrangement and kinetic properties of JMJD2b histone demethylase (2011), J. Mol. Biol., 405, 679-695.
[Toyokawa 2011] Toyokawa, G.; Cho, H.; Iwai, Y.; Yoshimatsu, M.; Takawa, M.; Hayami, S.; Maejima, K.; Shimizu, N.; Tanaka, H.; Tsunoda, T.; Field, H.; Kelly, J.; Neal, D.; Ponder, B.; Maehara, Y.; Nakamura, Y.; Hamamoto, R. The histone demethylase JMJD2B plays an essential role in human carcinogenesis through positive regulation of cyclin-dependent kinase 6 (2011), Cancer Prev. Res. (Phila), 4, 2051-2061.
[Hillringhaus 2011a] Hillringhaus, L.; Yue, W.W.; Rose, N.R.; Ng, S.S.; Gileadi, C.; Loenarz, C.; Bello, S.H.; Bray, J.E.; Schofield, C.J.; Oppermann, U. Structural and evolutionary basis for the dual substrate selectivity of human KDM4 histone demethylase family (2011), J. Biol. Chem., 286, 41616-41625.
[Ipenberg 2013] Ipenberg, I.; Guttmann-Raviv, N.; Khoury, H.P.; Kupershmit, I.; Ayoub, N. Heat shock protein 90 (Hsp90) selectively regulates the stability of KDM4B/JMJD2B histone demethylase (2013), J. Biol. Chem., 288, 14681-14687.
[Verrier 2011a] Verrier, L.; Escaffit, F.; Chailleux, C.; Trouche, D.; Vandromme, M. A new isoform of the histone demethylase JMJD2A/KDM4A is required for skeletal muscle differentiation (2011), PLoS Genet., 7, e1001390.
[Shi 2011] Shi, L.; Sun, L.; Li, Q.; Liang, J.; Yu, W.; Yi, X.; Yang, X.; Li, Y.; Han, X.; Zhang, Y.; Xuan, C.; Yao, Z.; Shang, Y. Histone demethylase JMJD2B coordinates H3K4/H3K9 methylation and promotes hormonally responsive breast carcinogenesis (2011), Proc. Natl. Acad. Sci. USA, 108, 7541-7546.
[Hancock 2017] Hancock, R.L.; Masson, N.; Dunne, K.; Flashman, E.; Kawamura, A. The activity of JmjC histone lysine demethylase KDM4A is highly sensitive to oxygen concentrations (2017), ACS Chem. Biol., 12, 1011-1019 .
[Morera 2016] Morera, L.; Roatsch, M.; Fuerst, M.C.; Hoffmann, I.; Senger, J.; Hau, M.; Franz, H.; Schuele, R.; Heinrich, M.R.; Jung, M. 4-biphenylalanine- and 3-phenyltyrosine-derived hydroxamic acids as inhibitors of the JumonjiC-domain-containing histone demethylase KDM4A (2016), ChemMedChem, 11, 2063-2083 .
[Pedersen 2016] Pedersen, M.T.; Kooistra, S.M.; Radzisheuskaya, A.; Laugesen, A.; Johansen, J.V.; Hayward, D.G.; Nilsson, J.; Agger, K.; Helin, K. Continual removal of H3K9 promoter methylation by Jmjd2 demethylases is vital for ESC self-renewal and early development (2016), EMBO J., 35, 1550-1564 .
[Liu 2015] Liu, Z.; Chen, X.; Zhou, S.; Liao, L.; Jiang, R.; Xu, J. The histone H3K9 demethylase Kdm3b is required for somatic growth and female reproductive function (2015), Int. J. Biol. Sci., 11, 494-507 .
[Bavetsias 2016] Bavetsias, V.; Lanigan, R.M.; Ruda, G.F.; Atrash, B.; McLaughlin, M.G.; Tumber, A.; Mok, N.Y.; Le Bihan, Y.V.; Dempster, S.; Boxall, K.J.; Jeganathan, F.; Hatch, S.B.; Savitsky, P.; Velupillai, S.; Krojer, T.; England, K.S.; Sejberg, J.; Thai, C.; Donovan, A.; Pal, A.; Scozzafava, G.; Bennett, J.M.; Kawamu, A. 8-Substituted pyrido[3,4-d]pyrimidin-4(3H)-one derivatives as potent, cell permeable, KDM4 (JMJD2) and KDM5 (JARID1) histone lysine demethylase inhibitors (2016), J. Med. Chem., 59, 1388-1409 .
[Gacek-Matthews 2015] Gacek-Matthews, A.; Noble, L.M.; Gruber, C.; Berger, H.; Sulyok, M.; Marcos, A.T.; Strauss, J.; Andrianopoulos, A. KdmA, a histone H3 demethylase with bipartite function, differentially regulates primary and secondary metabolism in Aspergillus nidulans (2015), Mol. Microbiol., 96, 839-860 .
[Yuan 2016] Yuan, X.; Kong, J.; Ma, Z.; Li, N.; Jia, R.; Liu, Y.; Zhou, F.; Zhan, Q.; Liu, G.; Gao, S. KDM4C, a H3K9me3 histone demethylase, is involved in the maintenance of human ESCC-initiating cells by epigenetically enhancing SOX2 expression (2016), Neoplasia, 18, 594-609 .
[Zoabi 2014] Zoabi, M.; Nadar-Ponniah, P.T.; Khoury-Haddad, H.; Usaj, M.; Budowski-Tal, I.; Haran, T.; Henn, A.; Mandel-Gutfreund, Y.; Ayoub, N. RNA-dependent chromatin localization of KDM4D lysine demethylase promotes H3K9me3 demethylation (2014), Nucleic Acids Res., 42, 13026-13038 .
[Kupershmit 2014] Kupershmit, I.; Khoury-Haddad, H.; Awwad, S.W.; Guttmann-Raviv, N.; Ayoub, N. KDM4C (GASC1) lysine demethylase is associated with mitotic chromatin and regulates chromosome segregation during mitosis (2014), Nucleic Acids Res., 42, 6168-6182 .
[An 2017] An, J.; Xu, J.; Li, J.; Jia, S.; Li, X.; Lu, Y.; Yang, Y.; Lin, Z.; Xin, X.; Wu, M.; Zheng, Q.; Pu, H.; Gui, X.; Li, T.; Lu, D. HistoneH3 demethylase JMJD2A promotes growth of liver cancer cells through up-regulating miR372 (2017), Oncotarget, 8, 49093-49109 .
[Jang 2017] Jang, M.K.; Kim, J.H.; Jung, M.H. Histone H3K9 demethylase JMJD2B activates adipogenesis by regulating H3K9 methylation on PPARgamma and C/EBPalpha during adipogenesis (2017), PLoS ONE, 12, e0168185 .
[Ponnaluri 2009b] Ponnaluri, V.; Vavilala, D.; Putty, S.; Gutheil, W.; Mukherji, M. Identification of non-histone substrates for JMJD2A-C histone demethylases (2009), Biochem. Biophys. Res. Commun., 390, 280-284 .
[Li 2011] Li, W.; Zhao, L.; Zang, W.; Liu, Z.; Chen, L.; Liu, T.; Xu, D.; Jia, J. Histone demethylase JMJD2B is required for tumor cell proliferation and survival and is overexpressed in gastric cancer (2011), Biochem. Biophys. Res. Commun., 416, 372-378 .
[Marmorstein 2009b] Marmorstein, R.; Trievel, R.C. Histone modifying enzymes structures, mechanisms, and specificities (2009), Biochim. Biophys. Acta, 1789, 58-68 .
[Gupta 2012] Gupta, J.; Kumar, S.; Li, J.; Krishna Murthy Karuturi, R.; Tikoo, K. Histone H3 lysine 4 monomethylation (H3K4me1) and H3 lysine 9 monomethylation (H3K9me1) distribution and their association in regulating gene expression under hyperglycaemic/hyperinsulinemic conditions in 3T3 cells (2012), Biochimie, 94, 2656-2664 .
[Iwamori 2011] Iwamori, N.; Zhao, M.; Meistrich, M.L.; Matzuk, M.M. The testis-enriched histone demethylase, KDM4D, regulates methylation of histone H3 lysine 9 during spermatogenesis in the mouse but is dispensable for fertility (2011), Biol. Reprod., 84, 1225-1234 .
[Li 2009] Li, Q.; Ke, Q.; Costa, M. Alterations of histone modifications by cobalt compounds (2009), Carcinogenesis, 30, 1243-1251 .
[Black 2013] Black, J.C.; Manning, A.L.; Van Rechem, C.; Kim, J.; Ladd, B.; Cho, J.; Pineda, C.M.; Murphy, N.; Daniels, D.L.; Montagna, C.; Lewis, P.W.; Glass, K.; Allis, C.D.; Dyson, N.J.; Getz, G.; Whetstine, J.R. KDM4A lysine demethylase induces site-specific copy gain and rereplication of regions amplified in tumors (2013), Cell, 154, 541-555 .
[Strobl-Mazzulla 2010b] Strobl-Mazzulla, P.H.; Sauka-Spengler, T.; Bronner-Fraser, M. Histone demethylase JmjD2A regulates neural crest specification (2010), Dev. Cell, 19, 460-468 .
[Lorbeck 2009] Lorbeck, M.T.; Singh, N.; Zervos, A.; Dhatta, M.; Lapchenko, M.; Yang, C.; Elefant, F. The histone demethylase Dmel\Kdm4A controls genes required for life span and male-specific sex determination in Drosophila (2009), Gene, 450, 8-17 .
[Loh 2007] Loh, Y.; Zhang, W.; Chen, X.; George, J.; Ng, H. Jmjd1a and Jmjd2c histone H3 Lys 9 demethylases regulate self-renewal in embryonic stem cells (2007), Genes Dev., 21, 2545-2557 .
[Hillringhaus 2011b] Hillringhaus, L.; Yue, W.W.; Rose, N.R.; Ng, S.S.; Gileadi, C.; Loenarz, C.; Bello, S.H.; Bray, J.E.; Schofield, C.J.; Oppermann, U. Structural and evolutionary basis for the dual substrate selectivity of human KDM4 histone demethylase family (2011), J. Biol. Chem., 286, 41616-41625 .
[Tan 2011] Tan, M.K.; Lim, H.J.; Harper, J.W. SCF(FBXO22) regulates histone H3 lysine 9 and 36 methylation levels by targeting histone demethylase KDM4A for ubiquitin-mediated proteasomal degradation (2011), Mol. Cell. Biol., 31, 3687-3699 .
[Couture 2007] Couture, J.; Collazo, E.; Ortiz-Tello, P.A.; Brunzelle, J.S.; Trievel, R.C. Specificity and mechanism of JMJD2A, a trimethyllysine-specific histone demethylase (2007), Nat. Struct. Mol. Biol., 14, 689-695 .
[Klose 2006] Klose, R.J.; Yamane, K.; Bae, Y.; Zhang, D.; Erdjument-Bromage, H.; Tempst, P.; Wong, J.; Zhang, Y. The transcriptional repressor JHDM3A demethylates trimethyl histone H3 lysine 9 and lysine 36 (2006), Nature, 442, 312-316 .
[Ng 2007b] Ng, S.S.; Kavanagh, K.L.; McDonough, M.A.; Butler, D.; Pilka, E.S.; Lienard, B.M.; Bray, J.E.; Savitsky, P.; Gileadi, O.; von Delft, F.; Rose, N.R.; Offer, J.; Scheinost, J.C.; Borowski, T.; Sundstrom, M.; Schofield, C.J.; Oppermann, U. Crystal structures of histone demethylase JMJD2A reveal basis for substrate specificity (2007), Nature, 448, 87-91 .
[Tateishi 2009] Tateishi, K.; Okada, Y.; Kallin, E.; Zhang, Y. Role of Jhdm2a in regulating metabolic gene expression and obesity resistance (2009), Nature, 458, 757-761 .
[Das 2013] Das, N.D.; Choi, M.R.; Jung, K.H.; Park, J.H.; Lee, H.T.; Das, A.; Kim, S.H.; Chai, Y.G. Functional analysis of histone demethylase Jmjd2b on lipopolysaccharide-treated murine neural stem cells (NSCs) (2013), Neurotox. Res., 23, 154-165 .
[Lloret-Llinares 2008] Lloret-Llinares, M.; Carre, C.; Vaquero, A.; de Olano, N.; Azorin, F. Characterization of Drosophila melanogaster JmjC+N histone demethylases (2008), Nucleic Acids Res., 36, 2852-2863 .
[Verrier 2011b] Verrier, L.; Escaffit, F.; Chailleux, C.; Trouche, D.; Vandromme, M. A new isoform of the histone demethylase JMJD2A/KDM4A is required for skeletal muscle differentiation (2011), PLoS Genet., 7, e1001390 .
[Chen 2007] Chen, Z.; Zang, J.; Kappler, J.; Hong, X.; Crawford, F.; Wang, Q.; Lan, F.; Jiang, C.; Whetstine, J.; Dai, S.; Hansen, K.; Shi, Y.; Zhang, G. Structural basis of the recognition of a methylated histone tail by JMJD2A (2007), Proc. Natl. Acad. Sci. USA, 104, 10818-10823 .
[Young 2013] Young, L.C.; Hendzel, M.J. The oncogenic potential of Jumonji D2 (JMJD2/KDM4) histone demethylase overexpression (2013), Biochem. Cell Biol., 91, 369-377 .
[Holowatyj 2013] Holowatyj, A.; Yang, Z. The role of histone demethylase GASC1 in cancer and its therapeutic potential (2013), Curr. Cancer. Ther. Rev., 9, 78-85 .
[Sudo 2016] Sudo, G.; Kagawa, T.; Kokubu, Y.; Inazawa, J.; Taga, T. Increase in GFAP-positive astrocytes in histone demethylase GASC1/KDM4C/JMJD2C hypomorphic mutant mice (2016), Genes Cells, 21, 218-225 .
[Jeong 2011] Jeong, Y.S.; Park, J.S.; Ko, Y.; Kang, Y.K. JHDM3A module as an effector molecule in guide-directed modification of target chromatin (2011), J. Biol. Chem., 286, 4461-4470 .
[Jiang 2019] Jiang, Y.; Li, C.; Wu, Q.; An, P.; Huang, L.; Wang, J.; Chen, C.; Chen, X.; Zhang, F.; Ma, L.; Liu, S.; He, H.; Xie, S.; Sun, Y.; Liu, H.; Zhan, Y.; Tao, Y.; Liu, Z.; Sun, X.; Hu, Y.; Wang, Q.; Ye, D.; Zhang, J.; Zou, S.; Wang, Y.; Wei, G.; Liu, Y.; Shi, Y.; Eugene Chin, Y.; Hao, Y.; Wang, F.; Zhang, X. Iron-dependent histone 3 lysine 9 demethylation controls B cell proliferation and humoral immune responses (2019), Nat. Commun., 10, 2935 .
[Kim 2012] Kim, T.D.; Oh, S.; Shin, S.; Janknecht, R. Regulation of tumor suppressor p53 and HCT116 cell physiology by histone demethylase JMJD2D/KDM4D (2012), PLoS ONE, 7, e34618 .
[Tsurumi 2013] Tsurumi, A.; Dutta, P.; Dutta, P.; Shang, R.; Yan, S.J.; Sheng, R.; Li, W.X. Drosophila Kdm4 demethylases in histone H3 lysine 9 demethylation and ecdysteroid signaling (2013), Sci. Rep., 3, 2894 .
[Kim 2018] Kim, J.H.; Jung, D.Y.; Nagappan, A.; Jung, M.H. Histone H3K9 demethylase JMJD2B induces hepatic steatosis through upregulation of PPARgamma2 (2018), Sci. Rep., 8, 13734 .
[Agger 2019] Agger, K.; Nishimura, K.; Miyagi, S.; Messling, J.E.; Rasmussen, K.D.; Helin, K. The KDM4/JMJD2 histone demethylases are required for hematopoietic stem cell maintenance (2019), Blood, 134, 1154-1158 .
[Li 2020] Li, M.; Cheng, J.; Ma, Y.; Guo, H.; Shu, H.; Huang, H.; Kuang, Y.; Yang, T. The histone demethylase JMJD2A promotes glioma cell growth via targeting Akt-mTOR signaling (2020), Cancer Cell Int., 20, 101 .
[Xiang 2019] Xiang, Y.; Yan, K.; Zheng, Q.; Ke, H.; Cheng, J.; Xiong, W.; Shi, X.; Wei, L.; Zhao, M.; Yang, F.; Wang, P.; Lu, X.; Fu, L.; Lu, X.; Li, F. Histone demethylase KDM4B promotes DNA damage by activating long interspersed nuclear element-1 (2019), Cancer Res., 79, 86-98 .
[Cui 2020] Cui, S.Z.; Lei, Z.Y.; Guan, T.P.; Fan, L.L.; Li, Y.Q.; Geng, X.Y.; Fu, D.X.; Jiang, H.W.; Xu, S.H. Targeting USP1-dependent KDM4A protein stability as a potential prostate cancer therapy (2020), Cancer Sci., 111, 1567-1581 .
[Qi 2020] Qi, Q.; Wang, Y.; Wang, X.; Yang, J.; Xie, Y.; Zhou, J.; Li, X.; Wang, B. Histone demethylase KDM4A regulates adipogenic and osteogenic differentiation via epigenetic regulation of C/EBPalpha and canonical Wnt signaling (2020), Cell. Mol. Life Sci., 77, 2407-2421 .
[Kim 2019] Kim, Y.; Lee, D.; Choi, Y.; Jeong, J.; Kwon, S. Benzo[b]tellurophenes as a potential histone H3 lysine 9 demethylase (KDM4) inhibitor (2019), Int. J. Mol. Sci., 20, 5098 .
[Hu 2018] Hu, F.; Li, H.; Liu, L.; Xu, F.; Lai, S.; Luo, X.; Hu, J.; Yang, X. Histone demethylase KDM4D promotes gastrointestinal stromal tumor progression through HIF1beta/VEGFA signalling (2018), Mol. Cancer, 17, 107 .
[Choi 2020] Choi, J.H.; Lee, H. Histone demethylase KDM4D cooperates with NFIB and MLL1 complex to regulate adipogenic differentiation of C3H10T1/2 mesenchymal stem cells (2020), Sci. Rep., 10, 3050 .